SERPINB6 (Homo sapiens): relations recorded in Comparative Toxicogenomics Database
This database curates links between chemicals and genes. Its gene-to-gene pairs are inferred by rule, often only because both genes are linked to the same chemical, so the cited papers may not show a direct effect.

SERPINB6 has its expression controlled by ESR2 [PMID 19059307]; NOG [PMID 27188386].
SERPINB6 is affected by 2,3,7,8-tetrachlorodibenzodioxine [PMID 20106945]; Aflatoxin B2 alpha [PMID 30157460]; Bisphenol B [PMID 34186270]; N-methyl-4-phenylpyridinium [PMID 24810058]; all-trans-retinoic acid [PMID 21934132, 33167477]; benzo[a]pyrene [PMID 27901495]; bisphenol A [PMID 34186270, 37567409]; bisphenol F [PMID 34186270]; cadmium dichloride [PMID 24527689]; calcitriol [PMID 16002434]; cisplatin [PMID 27594783]; copper(II) sulfate [PMID 19549813]; cytarabine [PMID 21198554]; dicrotophos [PMID 28302478]; dorsomorphin [PMID 27188386]; doxorubicin [PMID 29803840]; entinostat [PMID 26272509, 27188386]; ivermectin [PMID 32959892]; lead(0) [PMID 28903495]; perfluorooctanoic acid [PMID 26879310]; phenylmercury acetate [PMID 26272509, 27188386]; raloxifene hydrochloride [PMID 19059307]; ribonucleotide; tamoxifen [PMID 19059307]; temozolomide [PMID 31758290].
SERPINB6 is affected by triterpene [PMID 18422750]; urethane [PMID 28818685].